Drug: Taldefgrobep alfa (USAN/INN)
KEGG drug D11265
Also called: Talditercept alfa (USAN)

Properties:
- Formula: C3386H5242N882O1048S16
- Exact mass: 75539.9538
- Mol weight: 75586.19
- Type: Peptide
- Sequence: DKTHTCPPCP APELLGGPSV FLFPPKPKDT LMISRTPEVT CVVVDVSHED PEVKFNWYVD GVEVHNAKTK PREEQYNSTY RVVSVLTVLH QDWLNGKEYK CKVSNKALPA PIEKTISKAK GQPREPQVYT LPPSRDELTK NQVSLTCLVK GFYPSDIAVE WESNGQPENN YKTTPPVLDS DGSFFLYSKL TVDKSRWQQG NVFSCSVMHE ALHNHYTQKS LSLSPELQLE ESAAEAQEGE LEGVSDVPRD LEVVAATPTS LLISWTLPHA GRAHYYRITY GETGGNSPVQ EFTVPGRGVT ATISGLKPGV DYTITVYAVT VTTTKVIHYK PISINYRTEI (Disulfide bridge: 6-6', 9-9', 41-101, 41'-101', 147-205, 147'-205')

Efficacy:
- Myostatin inhibitor

Targets:
- MSTN

Pathways of the targets:
- Cytokine-cytokine receptor interaction (hsa04060)

Classification:
- Target-based classification of drugs > Cytokines and receptors > Cytokines > Transforming growth factors (RSTK-binding) > MSTN

Comment:
- Treatment of ALS, Duchenne muscular dystrophy and spinal muscular atrophy

Cross-references:
- CAS: 1580555-26-5
- PubChem: 384585243
